MNXR182283: RXN-8118.c.metaexp.NAD_NADH

Reaction: NADH (MNXM10) + H(+) (MNXM1) + ATP (MNXM3) + 2,4-substituted-furan phosphate (MNXM468736) = ADP (MNXM40333) + NAD(+) (MNXM8) + 4-(hydroxymethyl)-2-furancarboxaldehyde phosphate (MNXM9823) + phosphate (MNXM9)
Mass and charge balanced.
Compounds:
- NADH (MNXM10; chebi:57945), C21H27N7O14P2, charge -2, SMILES NC(=O)C1=CN([C@@H]2O[C@H](COP(=O)([O-])OP(=O)([O-])OC[C@H]3O[C@@H](N4C=NC5=C4N=CN=C5N)[C@H](O)[C@@H]3O)[C@@H](O)[C@H]2O)C=CC1
- H(+) (MNXM1; mnx:PROTON), H, charge 1, SMILES [H+]
- ATP (MNXM3; chebi:30616), C10H12N5O13P3, charge -4, SMILES NC1=NC=NC2=C1N=CN2[C@@H]1O[C@H](COP(=O)([O-])OP(=O)([O-])OP(=O)([O-])[O-])[C@@H](O)[C@H]1O
- 2,4-substituted-furan phosphate (MNXM468736; seedM:cpd24812), C6H4O7P, charge -3, SMILES O=C([O-])C1=CC(COP(=O)([O-])[O-])=CO1
- ADP (MNXM40333; chebi:456216), C10H12N5O10P2, charge -3, SMILES NC1=NC=NC2=C1N=CN2[C@@H]1O[C@H](COP(=O)([O-])OP(=O)([O-])[O-])[C@@H](O)[C@H]1O
- NAD(+) (MNXM8; chebi:57540), C21H26N7O14P2, charge -1, SMILES NC(=O)C1=CC=C[N+]([C@@H]2O[C@H](COP(=O)([O-])OP(=O)([O-])OC[C@H]3O[C@@H](N4C=NC5=C4N=CN=C5N)[C@H](O)[C@@H]3O)[C@@H](O)[C@H]2O)=C1
- 4-(hydroxymethyl)-2-furancarboxaldehyde phosphate (MNXM9823; chebi:83407), C6H5O6P, charge -2, SMILES O=CC1=CC(COP(=O)([O-])[O-])=CO1
- phosphate (MNXM9; chebi:43474), HO4P, charge -2, SMILES [H]OP(=O)([O-])[O-]

The same reaction in each source database:
- ModelSEED rxn37348 (RXN-8118.c.metaexp.NAD_NADH): ATP + NADH + H+ + 2,4-substituted-furan phosphate = NAD + ADP + Phosphate + 2-furaldehyde phosphate
